S100B: pathway-derived functional interactions
Reactome functional interaction network. Organism: Homo sapiens.

S100B acts on [activation] NFKB1, NFKB2, RELA.
S100B is acted on by [expression control] TP53.
S100B is functionally linked, without direction, to [same complex, shared input] AGER, CAPZA1, CAPZA2, MAPK1, MAPK3.